GLC8 (SGD:S000004928)
GO-CAM causal activity model. Organism: Saccharomyces cerevisiae S288C.

Annotated activities:
- GLC8 has enzyme activator activity [direct assay: PMID 12127071]
- GLC8 acts in glycogen biosynthetic process [author statement supported by traceable reference: PMID 9584086]
- GLC8 acts in chromosome segregation [mutant phenotype: PMID 7565759]
Other statements:
- GLC8 (located in cytoplasm) [high throughput direct assay: PMID 14562095]
- GLC8 (located in nucleus) [high throughput direct assay: PMID 14562095]